# SUMO3
Organism: Homo sapiens
Modification: sumoylation
Protein name: Small ubiquitin-related modifier 3

Substrates and sites (the sources may list a subunit or partner of the modifying enzyme):
CEBPA: Lys161 [HPRD; PMID 12511558]
SOX6: Lys366 [HPRD; PMID 16442531]; Lys379 [HPRD; PMID 16442531]; Lys404 [HPRD; PMID 16442531]; Lys417 [HPRD; PMID 16442531]